Pathway figure: NFKB Activation in primary CNS lymphoma
Paper: Biology of CNS lymphoma and the potential of novel agents. James L. Rubenstein. Hematology Am Soc Hematol Educ Program. 2017 Dec 8;2017(1):556-564. PMC6053314, F5
Automatic matches of the figure's words to Homo sapiens gene names (unchecked): CXCL13, BCR, CXCR5, SYK, JAK1, JAK2, MYD88, BTK, STAT3, STAT6, IRAK1, MTOR, CARD11, MALT1, BCL10, PIM1, PIM2, BCL2A1, BCL2, RGS13, IRF4, CD79B, CD79A, TRAF6

Caption: NF-κB Activation in primary CNS lymphoma. NF-κB transcriptional activation is regulated by multiple signals in PCNSL, including the MYD88/IRAK complex and the BCR complex consisting of CD79A and B. Activation of IRAK kinases via the oncogenic mutation of MYD88 at L265P impacts ∼55% of PCNSL cases. MYD88 is an adapter protein that mediates Toll-like receptor and interleukin-1 receptor signaling. Chronic active signaling via the BCR involving BTK likely cooperates with the MYD88/IRAK pathway in NF-κB activation. Other prosurvival signals include PIM kinases, the PI3K/mTOR, and JAK/STAT pathways. NF-κB target genes such as IRF-4, BCL-2, cyclin D2, RGS-13, and XBP-1 likely potentiate survival, proliferation, and invasion. IL, interleukin; MALT1, mucosa-associated lymphoid tissue; mTOR, mammalian target of rapamycin; PI3-K, phosphoinositide 3-kinase; PKC-β, protein kinase C beta; RGS, regulator of G-protein signaling; XBP-1, X-box binding protein-1.
